Glucosinolate biosynthesis in Geobacillus icigianus
Subsystem of Kulyashov2020 - Genome-Scale Metabolic Model for Geobacillus icigianus (BioModels BIOMD0000001091), a genome-scale metabolic model of Geobacillus icigianus. It holds 3 reactions and 2 genes.
The model assigns no subsystems; reactions are grouped by the KEGG pathway of their KEGG reaction, so a group may be only a fragment of its pathway.

1. L-Isoleucine:2-oxoglutarate aminotransferase, EC 2.6.1.42
   2-Oxoglutarate + L-Isoleucine <-> 3MOP + L-Glutamate  (cytosol)
   Genes: KFX33305.1 and EP10_09610
   Rhea 24804; KEGG R02199; MetaNetX MNXR96228

2. L-Valine:2-oxoglutarate aminotransferase, EC 2.6.1.42, 2.6.1.6
   2-Oxoglutarate + L-Valine <-> 3-Methyl-2-oxobutanoate + L-Glutamate  (cytosol)
   Genes: KFX33305.1 and EP10_09610
   Rhea 24816; KEGG R01214; MetaNetX MNXR96230

3. L-Leucine:2-oxoglutarate aminotransferase, EC 2.6.1.42, 2.6.1.6, 2.6.1.67
   2-Oxoglutarate + L-Leucine <-> 4MOP + L-Glutamate  (cytosol)
   Genes: KFX33305.1 and EP10_09610
   Rhea 18324; KEGG R01090; MetaNetX MNXR96229